Possible Homo sapiens genes, matched automatically to the figure's text: SMO, GLI1, TH, GLI3

Caption: Schematic of canonical Hh pathway. (A) SMO antagonist–responsive cell (eg, BCC). (B-D) Revised schematic of Hh signaling in SMO-sensitive, SMO-resistant, and decitabine-treated AML cells.
Paper: GLI3 repressor determines Hedgehog pathway activation and is required for response to SMO antagonist glasdegib in AML. Parvesh Chaudhry, et al. Blood. 2017 Jun 29;129(26):3465-3475. PMC5492089, F7
Pathway figure: Schematic of canonical Hh pathway
